Caption: Functional testing-guided pathway in functional dyspepsia. The algorithm illustrates when to consider targeted functional testing in patients with persistent or refractory symptoms after standard evaluation and initial management. Endoscopy ± laboratories/imaging, evaluation to exclude organic disease using endoscopy with optional laboratory and/or imaging studies; H. pylori “test-and-treat”, testing for H. pylori followed by eradication therapy if positive
Paper: Diagnosis of Functional Dyspepsia and Novel Gastrointestinal Functional Assessments. Tsutomu Takeda, et al. Digestion. 2026 Mar 6;NA(NA). PMC13155741, F4
Pathway figure: Functional testing-guided pathway in functional dyspepsia
